Organism: Homo sapiens

Receptors in cell-cell communication lists:
1. ADRA1A (Alpha-1A adrenergic receptor): listed by CellPhoneDB v5; Signaling by Noradrenaline; ligand-receptor
2. ADRA1B (Alpha-1B adrenergic receptor): listed by CellPhoneDB v5; Signaling by Noradrenaline; ligand-receptor
3. ADRA1D (Alpha-1D adrenergic receptor): listed by CellPhoneDB v5; Signaling by Noradrenaline; ligand-receptor
4. ADRA2A (Alpha-2A adrenergic receptor): listed by CellPhoneDB v5; Signaling by Noradrenaline; ligand-receptor
5. ADRA2B (Alpha-2B adrenergic receptor): listed by CellPhoneDB v5; Signaling by Noradrenaline; ligand-receptor
6. ADRA2C (Alpha-2C adrenergic receptor): listed by CellPhoneDB v5; Signaling by Noradrenaline; ligand-receptor
7. ADRB1 (Beta-1 adrenergic receptor): listed by CellPhoneDB v5; Signaling by Noradrenaline; ligand-receptor
8. ADRB2 (Beta-2 adrenergic receptor): listed by CellPhoneDB v5; Signaling by Noradrenaline; ligand-receptor
9. ADRB3 (Beta-3 adrenergic receptor): listed by CellPhoneDB v5; Signaling by Noradrenaline; ligand-receptor

Ligand: Noradrenaline (made or released through DBH+SLC18A1)